A human signalling or metabolic network element (an asterisk marks a variant)

## Definition
GC -| C3b

## Steps
Step 1: GC (gC) inhibits C3b (Complement component 3b).

## Perturbants
* K19256 (GC)  gC; Simplexvirus envelope glycoprotein C

## Metabolites
* Complement component 3b (C22533)

This network is HSV gC to alternative pathway of complement cascade.
KEGG network element N00589, Homo sapiens
Type: Pathogen

## Network maps
* Complement cascade (nt06513)
* Herpes simplex virus 1 (HSV-1) (nt06168)

## Pathways
* Herpes simplex virus 1 infection (hsa05168)

## Diseases
* Herpes simplex virus infection (H00365)

## References
* Spear PG. Herpes simplex virus: receptors and ligands for cell entry. Cell Microbiol 6:401-10 (2004) doi:10.1111/j.1462-5822.2004.00389.x
* Kostavasili I et al. Mechanism of complement inactivation by glycoprotein C of herpes simplex virus. J Immunol 158:1763-71 (1997) PMID:9029114
